Organism: Deinococcus geothermalis (strain DSM 11300 / CIP 105573 / AG-3a)

Sub-pathway: L-histidine from 5-phospho-alpha-D-ribose 1-diphosphate
Step 1 of 9: ATP phosphoribosyltransferase, gene hisG (Dgeo_0782), UniProt Q1J0A0, EC 2.4.2.17
  1-(5-phospho-beta-D-ribosyl)-ATP + diphosphate = 5-phospho-alpha-D-ribose 1-diphosphate + ATP [RHEA:18473]
  Location: Cytoplasm
  Function: Catalyzes the condensation of ATP and 5-phosphoribose 1-diphosphate to form N'-(5'-phosphoribosyl)-ATP (PR-ATP). Has a crucial role in the pathway because the rate of histidine biosynthesis seems to be controlled primarily by regulation of HisG enzymatic activity.
  Evidence for the pathway: by sequence model
Step 4 of 9: 1-(5-phosphoribosyl)-5-[(5-phosphoribosylamino)methylideneamino] imidazole-4-carboxamide isomerase, gene hisA (Dgeo_2158), UniProt Q1IWD2, EC 5.3.1.16
  1-(5-phospho-beta-D-ribosyl)-5-[(5-phospho-beta-D-ribosylamino)methylideneamino]imidazole-4-carboxamide = 5-[(5-phospho-1-deoxy-D-ribulos-1-ylimino)methylamino]-1-(5-phospho-beta-D-ribosyl)imidazole-4-carboxamide [RHEA:15469]
  Location: Cytoplasm
  Evidence for the pathway: by sequence model
Step 5 of 9: Imidazole glycerol phosphate synthase subunit HisF, gene hisF (Dgeo_1900), UniProt Q1IX39, EC 4.3.2.10
  5-[(5-phospho-1-deoxy-D-ribulos-1-ylimino)methylamino]-1-(5-phospho-beta-D-ribosyl)imidazole-4-carboxamide + L-glutamine = D-erythro-1-(imidazol-4-yl)glycerol 3-phosphate + 5-amino-1-(5-phospho-beta-D-ribosyl)imidazole-4-carboxamide + L-glutamate + H(+) [RHEA:24793]
  Location: Cytoplasm
  Function: IGPS catalyzes the conversion of PRFAR and glutamine to IGP, AICAR and glutamate. The HisF subunit catalyzes the cyclization activity that produces IGP and AICAR from PRFAR using the ammonia provided by the HisH subunit.
  Evidence for the pathway: by sequence model
Step 6 of 9: Imidazoleglycerol-phosphate dehydratase, gene hisB (Dgeo_0979), UniProt Q1IZQ5, EC 4.2.1.19
  D-erythro-1-(imidazol-4-yl)glycerol 3-phosphate = 3-(imidazol-4-yl)-2-oxopropyl phosphate + H2O [RHEA:11040]
  Location: Cytoplasm
  Evidence for the pathway: by sequence model

Pathway: L-histidine biosynthesis (amino-acid biosynthesis) in Deinococcus geothermalis (strain DSM 11300 / CIP 105573 / AG-3a).
